MNXR145033: Glutaryl-CoA:dihydrolipoamide S-succinyltransferase Lysine degradation

Reaction: glutaryl-CoA + (R)-dihydrolipoamide + H(+) = CoA + S(8)-glutaryldihydrolipoamide
Mass and charge balanced.
Compounds:
- glutaryl-CoA (MNXM1104451; chebi:57378), C26H37N7O19P3S, charge -5, SMILES CC(C)(COP(=O)([O-])OP(=O)([O-])OC[C@H]1O[C@@H](N2C=NC3=C2N=CN=C3N)[C@H](O)[C@@H]1OP(=O)([O-])[O-])[C@@H](O)C(=O)NCCC(=O)NCCSC(=O)CCCC(=O)[O-]
- (R)-dihydrolipoamide (MNXM1277; chebi:43711), C8H17NOS2, charge 0, SMILES NC(=O)CCCC[C@@H](S)CCS
- H(+) (MNXM1; mnx:PROTON), H, charge 1, SMILES [H+]
- CoA (MNXM727276; chebi:57287), C21H32N7O16P3S, charge -4, SMILES CC(C)(COP(=O)([O-])OP(=O)([O-])OC[C@H]1O[C@@H](N2C=NC3=C2N=CN=C3N)[C@H](O)[C@@H]1OP(=O)([O-])[O-])[C@@H](O)C(=O)NCCC(=O)NCCS
- S(8)-glutaryldihydrolipoamide (MNXM740467; chebi:28391), C13H23NO4S2, charge 0, SMILES NC(=O)CCCCC(S)CCSC(=O)CCCC(=O)O
EC numbers: 2.3.1.61 (dihydrolipoyllysine-residue succinyltransferase)

The same reaction in each source database:
- BiGG r0557 (Glutaryl-CoA:dihydrolipoamide S-succinyltransferase Lysine degradation): Dihydrolipoamide C8H17NOS2 + Glutaryl-CoA mitochondria = Coenzyme A + S-Glutaryldihydrolipoamide
- VMH r0557: Coenzyme A + S-Glutaryldihydrolipoamide => glutaryl-CoA(5-) + dihydrolipoamide
